methyl-beta-cyclodextrin
Homo sapiens, Comparative Toxicogenomics Database, MeSH C108732

Methyl-beta-cyclodextrin affects the localization of protein:
- TF (PMID 12501239)

Interactions in context:
- methyl-beta-cyclodextrin inhibits the reaction [Bacterial Toxins results in increased phosphorylation of ATF2 protein] (PMID 17030583)
- methyl-beta-cyclodextrin inhibits the reaction [Ursodeoxycholic Acid results in increased cleavage of CASP3 protein] (PMID 21362627)
- methyl-beta-cyclodextrin inhibits the reaction [Ursodeoxycholic Acid results in increased cleavage of CASP6 protein] (PMID 21362627)
- methyl-beta-cyclodextrin inhibits the reaction [CASR protein results in increased uptake of Calcium] (PMID 21562303)
- [methyl-beta-cyclodextrin results in decreased abundance of Cholesterol] inhibits the reaction [Polystyrenes inhibits the reaction [TNF protein results in increased expression of CXCL8 mRNA]] (PMID 23274767)
- methyl-beta-cyclodextrin inhibits the reaction [(3R)-((2,3-dihydro-5-methyl-3-((4-morpholinyl)methyl)pyrrolo-(1,2,3-de)-1,4-benzoxazin-6-yl)(1-naphthalenyl))methanone results in increased expression of DDIT3 mRNA] (PMID 30502353)
- methyl-beta-cyclodextrin inhibits the reaction [(1-pentyl-1H-indol-3-yl)(2,2,3,3-tetramethylcyclopropyl)methanone results in increased expression of HSPA5 mRNA] (PMID 30502353)
- methyl-beta-cyclodextrin inhibits the reaction [(4-methyl-1-naphthyl)-(1-pentylindol-3-yl)methanone results in increased expression of HSPA5 mRNA] (PMID 30502353)
- methyl-beta-cyclodextrin inhibits the reaction [2,4,5,2',4',5'-hexachlorobiphenyl results in increased expression of ICAM1 protein] (PMID 19632255)
- methyl-beta-cyclodextrin inhibits the reaction [2,4,5,2',4',5'-hexachlorobiphenyl results in increased phosphorylation of JAK1 protein] (PMID 19632255)
- methyl-beta-cyclodextrin promotes the reaction [10-(octyloxy)decyl-2-(trimethylammonium)ethyl phosphate results in decreased expression of LAT2 protein] (PMID 23001822)
- methyl-beta-cyclodextrin inhibits the reaction [Estradiol results in increased phosphorylation of MAPK1 protein] (PMID 15930183)
- methyl-beta-cyclodextrin inhibits the reaction [Estradiol results in increased phosphorylation of MAPK3 protein] (PMID 15930183)
- methyl-beta-cyclodextrin inhibits the reaction [Dehydroepiandrosterone results in increased expression of MIR21 mRNA] (PMID 25969534)
- methyl-beta-cyclodextrin inhibits the reaction [Ursodeoxycholic Acid results in increased cleavage of PARP1 protein] (PMID 21362627)
- methyl-beta-cyclodextrin inhibits the reaction [Ursodeoxycholic Acid results in increased localization of PRKCD protein] (PMID 21362627)
- methyl-beta-cyclodextrin inhibits the reaction [Bacterial Toxins affects the localization of PTPRZ1 protein] (PMID 17030583)
- [methyl-beta-cyclodextrin results in decreased abundance of Cholesterol] inhibits the reaction [Polystyrenes inhibits the reaction [TNF protein affects the localization of RELA protein]] (PMID 23274767)
- methyl-beta-cyclodextrin inhibits the reaction [pentabromophenol inhibits the reaction [TGFB1 protein results in increased expression of SERPINE1 mRNA]] (PMID 28230093)
- methyl-beta-cyclodextrin inhibits the reaction [Copper affects the localization of SLC31A1 protein] (PMID 12501239)
- methyl-beta-cyclodextrin inhibits the reaction [Zinc results in increased degradation of SLC39A4 protein] (PMID 17202136)
- methyl-beta-cyclodextrin inhibits the reaction [pentabromophenol inhibits the reaction [TGFB1 protein results in increased phosphorylation of SMAD2 protein]] (PMID 28230093)
- methyl-beta-cyclodextrin inhibits the reaction [2,4,5,2',4',5'-hexachlorobiphenyl results in increased phosphorylation of SRC protein] (PMID 19632255)
- methyl-beta-cyclodextrin inhibits the reaction [tolfenamic acid results in decreased expression of TGFBR2 protein] (PMID 31381904)
- methyl-beta-cyclodextrin inhibits the reaction [Ursodeoxycholic Acid results in increased expression of TNFRSF10B] (PMID 21362627)
- methyl-beta-cyclodextrin inhibits the reaction [2,4,5,2',4',5'-hexachlorobiphenyl results in increased expression of VCAM1 protein] (PMID 19632255)
- methyl-beta-cyclodextrin inhibits the reaction [Estradiol results in increased expression of VDR protein] (PMID 15930183)
- methyl-beta-cyclodextrin inhibits the reaction [Dehydroepiandrosterone results in increased expression of VMP1 mRNA] (PMID 25969534)

Effects on cell and tissue processes:
- Cholesterol inhibits the reaction [methyl-beta-cyclodextrin inhibits the reaction [Ursodeoxycholic Acid results in increased apoptotic process]], in Stomach, Cell Line, Tumor (PMID 21362627)
- methyl-beta-cyclodextrin inhibits the reaction [Ursodeoxycholic Acid results in increased apoptotic process], in Stomach, Cell Line, Tumor (PMID 21362627)
- methyl-beta-cyclodextrin inhibits the reaction [anandamide results in increased cell death], in Liver, Hepatic Stellate Cells, Cells, Cultured (PMID 15841466)
- methyl-beta-cyclodextrin promotes the reaction [ochratoxin A results in increased cell death], in Hep G2 Cells (PMID 26861962)
- methyl-beta-cyclodextrin inhibits the reaction [Prazosin results in decreased cell population proliferation], in K562 Cells (PMID 26449523)
- methyl-beta-cyclodextrin inhibits the reaction [Prazosin results in decreased cell population proliferation], in Thyroid Gland, Cell Line, Tumor (PMID 26449523)
- methyl-beta-cyclodextrin inhibits the reaction [Rimonabant results in decreased cell population proliferation], in Mammary Glands, Human, Cell Line, Tumor (PMID 16822929)
- [methyl-beta-cyclodextrin co-treated with altertoxin II] results in increased cellular metabolic process, in THP-1 Cells (PMID 32022557)
- methyl-beta-cyclodextrin inhibits the reaction [N-arachidonylglycine results in increased large conductance calcium-activated potassium channel activity], in Human Umbilical Vein Endothelial Cells, Cell Line (PMID 29355732)
- [lipopolysaccharide, E coli O55-B5 co-treated with methyl-beta-cyclodextrin co-treated with altertoxin II] affects mitochondrial membrane organization, in THP-1 Cells, Mitochondrial Membranes (PMID 32022557)
- [methyl-beta-cyclodextrin co-treated with altertoxin II] affects mitochondrial membrane organization, in THP-1 Cells, Mitochondrial Membranes (PMID 32022557)
- [altertoxin II co-treated with lipopolysaccharide, E coli O55-B5 co-treated with methyl-beta-cyclodextrin] affects plasma membrane organization, in THP-1 Cells, Cell Membrane (PMID 32022557)
- [lipopolysaccharide, E coli O55-B5 co-treated with methyl-beta-cyclodextrin] affects plasma membrane organization, in THP-1 Cells, Cell Membrane (PMID 32022557)
- methyl-beta-cyclodextrin results in decreased plasma membrane raft organization, in Duodenum, Cell Line, Tumor (PMID 17030583)
- methyl-beta-cyclodextrin inhibits the reaction [Bacterial Toxins results in increased positive regulation by symbiont of host receptor-mediated endocytosis], in Duodenum, Cell Line, Tumor (PMID 17030583)
- methyl-beta-cyclodextrin inhibits the reaction [Bacterial Toxins results in increased positive regulation by symbiont of host vacuole organization], in Duodenum, Cell Line, Tumor (PMID 17030583)
- methyl-beta-cyclodextrin inhibits the reaction [Bacterial Toxins results in increased positive regulation of p38MAPK cascade], in Duodenum, Cell Line, Tumor (PMID 17030583)
- methyl-beta-cyclodextrin inhibits the reaction [(1-pentyl-1H-indol-3-yl)(2,2,3,3-tetramethylcyclopropyl)methanone results in increased positive regulation of reactive oxygen species biosynthetic process], in Decidua, Fibroblasts, Cells, Cultured (PMID 30502353)
- methyl-beta-cyclodextrin inhibits the reaction [(3R)-((2,3-dihydro-5-methyl-3-((4-morpholinyl)methyl)pyrrolo-(1,2,3-de)-1,4-benzoxazin-6-yl)(1-naphthalenyl))methanone results in increased positive regulation of reactive oxygen species biosynthetic process], in Decidua, Fibroblasts, Cells, Cultured (PMID 30502353)
- methyl-beta-cyclodextrin inhibits the reaction [(4-methyl-1-naphthyl)-(1-pentylindol-3-yl)methanone results in increased positive regulation of reactive oxygen species biosynthetic process], in Decidua, Fibroblasts, Cells, Cultured (PMID 30502353)
- methyl-beta-cyclodextrin inhibits the reaction [(1-pentyl-1H-indol-3-yl)(2,2,3,3-tetramethylcyclopropyl)methanone results in increased positive regulation of response to endoplasmic reticulum stress], in Decidua, Fibroblasts, Cells, Cultured (PMID 30502353)
- methyl-beta-cyclodextrin inhibits the reaction [(3R)-((2,3-dihydro-5-methyl-3-((4-morpholinyl)methyl)pyrrolo-(1,2,3-de)-1,4-benzoxazin-6-yl)(1-naphthalenyl))methanone results in increased positive regulation of response to endoplasmic reticulum stress], in Decidua, Fibroblasts, Cells, Cultured (PMID 30502353)
- methyl-beta-cyclodextrin inhibits the reaction [(4-methyl-1-naphthyl)-(1-pentylindol-3-yl)methanone results in increased positive regulation of response to endoplasmic reticulum stress], in Decidua, Fibroblasts, Cells, Cultured (PMID 30502353)
- methyl-beta-cyclodextrin inhibits the reaction [Bacterial Toxins results in increased protein transport into plasma membrane raft], in Duodenum, Cell Line, Tumor (PMID 17030583)
- methyl-beta-cyclodextrin inhibits the reaction [[Bacterial Toxins results in increased protein transport into plasma membrane raft] which affects the localization of PTPRZ1 protein], in Duodenum, Cell Line, Tumor (PMID 17030583)
- [methyl-beta-cyclodextrin co-treated with ochratoxin A] results in increased reactive oxygen species biosynthetic process, in Hep G2 Cells (PMID 26861962)
- methyl-beta-cyclodextrin inhibits the reaction [Ursodeoxycholic Acid results in increased response to oxidative stress], in Stomach, Cell Line, Tumor (PMID 21362627)
- [lipopolysaccharide, E coli O55-B5 co-treated with methyl-beta-cyclodextrin] affects superoxide anion generation, in THP-1 Cells (PMID 32022557)
- methyl-beta-cyclodextrin analog affects superoxide anion generation, in THP-1 Cells (PMID 32022557)
- [methyl-beta-cyclodextrin analog affects superoxide anion generation] which results in increased abundance of Superoxides, in THP-1 Cells (PMID 32022557)
- methyl-beta-cyclodextrin analog promotes the reaction [[altertoxin II affects superoxide anion generation] which results in increased abundance of Superoxides], in THP-1 Cells (PMID 32022557)
- methyl-beta-cyclodextrin inhibits the reaction [[altertoxin II affects superoxide anion generation] which results in increased abundance of Superoxides], in THP-1 Cells (PMID 32022557)
- [methyl-beta-cyclodextrin co-treated with ochratoxin A] results in decreased superoxide dismutase activity, in Hep G2 Cells (PMID 26861962)
